OptFlux repository model iOD907: Aminoacyl-tRNA biosynthesis
Organism: Kluyveromyces lactis NRRL Y-1140
16 reactions and 30 genes.

1. R03664 C3 (ATP+L-Tryptophan+tRNA(Trp)=>AMP+Diphosphate+L-Tryptophanyl-tRNA(Trp)+H+) (00146), EC 6.1.1.2
   C00078 L-Tryptophan + C01652_tRNA(Trp) + C00002 ATP -> C00013 Diphosphate + C00020 AMP + C03512 L-Tryptophanyl-tRNA(Trp) C26H31N7O11PR(C5H8O6PR)n + C00080 H+  (cytoplasmic)
   Genes: MSW1_KLULA_KLLA0E21825g or WRS1_KLULA_KLLA0B07733g
   KEGG R03664

2. R03663 C3 (ATP+L-Threonine+tRNA(Thr)=>AMP+Diphosphate+L-Threonyl-tRNA(Thr)+H+) (00151), EC 6.1.1.3
   C00188 L-Threonine + C00002 ATP + C01651_tRNA(Thr) -> C00013 Diphosphate + C00020 AMP + C02992 L-Threonyl-tRNA(Thr) C14H24NO12PR2(C5H8O6PR)n + C00080 H+  (cytoplasmic)
   Genes: MST1_KLULA_KLLA0D02772g or THS1_KLULA_KLLA0F05918g
   KEGG R03663

3. R03658 C3 (ATP+L-Lysine+tRNA(Lys)=>AMP+Diphosphate+L-Lysyl-tRNA) (00211), EC 6.1.1.6
   C00002 ATP + C01646_tRNA(Lys) + C00047 L-Lysine -> C00013 Diphosphate + C01931 L-Lysyl-tRNA C16H29N2O11PR2(C5H8O6PR)n + C00020 AMP  (cytoplasmic)
   Genes: KRS1_KLULA_KLLA0F18392g or MSK1_KLULA_KLLA0F04796g
   KEGG R03658

4. R03657 C3 (ATP+L-Leucine+tRNA(Leu)=>AMP+Diphosphate+L-Leucyl-tRNA+H+) (00252), EC 6.1.1.4
   C00002 ATP + C01645_tRNA(Leu) + C00123 L-Leucine -> C02047 L-Leucyl-tRNA C21H32N6O11PR(C5H8O6PR)n + C00013 Diphosphate + C00020 AMP + C00080 H+  (cytoplasmic)
   Genes: CDC60_KLULA_KLLA0D06105g or NAM2_KLULA_KLLA0E05325g
   KEGG R03657

5. R03656 C3 (ATP+L-Isoleucine+tRNA(Ile)=>AMP+Diphosphate+L-Isoleucyl-tRNA(Ile)+H+) (00254), EC 6.1.1.5
   C01644_tRNA(Ile) + C00002 ATP + C00407 L-Isoleucine -> C00013 Diphosphate + C00020 AMP + C03127 L-Isoleucyl-tRNA(Ile) C21H32N6O11PR(C5H8O6PR)n + C00080 H+  (cytoplasmic)
   Genes: ILS1_KLULA_KLLA0E20549g or ISM1_KLULA_KLLA0D11858g
   KEGG R03656

6. R03038 C3 (ATP+L-Alanine+tRNA(Ala)=>AMP+Diphosphate+L-Alanyl-tRNA+H+) (00256), EC 6.1.1.7
   C00041 L-Alanine + C00002 ATP + C01635_tRNA(Ala) -> C00013 Diphosphate + C00020 AMP + C00886 L-Alanyl-tRNA C13H22NO11PR2(C5H8O6PR)n + C00080 H+  (cytoplasmic)
   Genes: ALA1_KLULA_KLLA0F02431g
   KEGG R03038

7. R02918 C3 (ATP+L-Tyrosine+tRNA(Tyr)=>AMP+Diphosphate+L-Tyrosyl-tRNA(Tyr)+H+) (00338), EC 6.1.1.1
   C00787_tRNA(Tyr) + C00002 ATP + C00082 L-Tyrosine -> C00013 Diphosphate + C00020 AMP + C02839 L-Tyrosyl-tRNA(Tyr) C24H30N6O12PR(C5H8O6PR)n + C00080 H+  (cytoplasmic)
   Genes: MSY1_KLULA_KLLA0E24267g or TYS1_KLULA_KLLA0F15389g
   KEGG R02918

8. R03660 C3 (ATP+L-Phenylalanine+tRNA(Phe)=>AMP+Diphosphate+L-Phenylalanyl-tRNA(Phe)+H+) (00588), EC 6.1.1.20
   C00002 ATP + C00079 L-Phenylalanine + C01648_tRNA(Phe) -> C03511 L-Phenylalanyl-tRNA(Phe) C19H26NO11PR2(C5H8O6PR)n + C00013 Diphosphate + C00020 AMP + C00080 H+  (cytoplasmic)
   Genes: FRS1_KLULA_KLLA0D05137g or FRS2_KLULA_KLLA0F25234g or MSF1_KLULA_KLLA0B12177g
   KEGG R03660

9. R03648 C3 (ATP+L-Asparagine+tRNA(Asn)=>AMP+Diphosphate+L-Asparaginyl-tRNA(Asn)+H+) (00592), EC 6.1.1.22
   C00152 L-Asparagine + C00002 ATP + C01637_tRNA(Asn) -> C03402 L-Asparaginyl-tRNA(Asn) C14H23N2O12PR2(C5H8O6PR)n + C00013 Diphosphate + C00020 AMP + C00080 H+  (cytoplasmic)
   Genes: DED81_KLULA_KLLA0A08426g or SLM5_KLULA_KLLA0A11484g
   KEGG R03648

10. R03654 C3 (ATP+Glycine+tRNA(Gly)=>AMP+Diphosphate+Glycyl-tRNA(Gly)+H+) (00621), EC 6.1.1.14
   C01642_tRNA(Gly) + C00002 ATP + C00037 Glycine -> C02412 Glycyl-tRNA(Gly) C12H20NO11PR2(C5H8O6PR)n + C00013 Diphosphate + C00020 AMP + C00080 H+  (cytoplasmic)
   Genes: GRS1_KLULA_KLLA0B08932g
   KEGG R03654

11. R03652 C3 (ATP+L-Glutamine+tRNA(Gln)=>AMP+Diphosphate+Glutaminyl-tRNA+H+) (00630), EC 6.1.1.18
   C01640_tRNA(Gln) + C00002 ATP + C00064 L-Glutamine -> C00013 Diphosphate + C00020 AMP + C02282 Glutaminyl-tRNA C20H29N7O12PR(C5H8O6PR)n + C00080 H+  (cytoplasmic)
   Genes: GLN4_KLULA_KLLA0F20449g
   KEGG R03652

12. R05577 C3 (tRNA(Asp)+L-Aspartate+ATP=>L-Aspartyl-tRNA(Asp)+Diphosphate+AMP) (00690), EC 6.1.1.12, 6.1.1.23
   C00002 ATP + C01638_tRNA(Asp) + C00049 L-Aspartate -> C02984 L-Aspartyl-tRNA(Asp) C14H22NO13PR2(C5H8O6PR)n + C00013 Diphosphate + C00020 AMP  (cytoplasmic)
   Genes: DPS1_KLULA_KLLA0D03839g or MSD1_KLULA_KLLA0E24465g
   KEGG R05577

13. R03662 C3 (ATP+L-Serine+tRNA(Ser)=>AMP+Diphosphate+L-Seryl-tRNA(Ser)+H+) (00692), EC 6.1.1.11
   C00002 ATP + C01650_tRNA(Ser) + C00065 L-Serine -> C02553 L-Seryl-tRNA(Ser) C13H22NO12PR2(C5H8O6PR)n + C00013 Diphosphate + C00020 AMP + C00080 H+  (cytoplasmic)
   Genes: DIA4_KLULA_KLLA0E03433g or SES1_KLULA_KLLA0A10593g
   KEGG R03662

14. R03659 C3 (ATP+L-Methionine+tRNA(Met)=>AMP+Diphosphate+L-Methionyl-tRNA+H+) (00693), EC 6.1.1.10
   C00002 ATP + C00073 L-Methionine + C01647_tRNA(Met) -> C00013 Diphosphate + C00020 AMP + C02430 L-Methionyl-tRNA C20H30N6O11PSR(C5H8O6PR)n + C00080 H+  (cytoplasmic)
   Genes: MES1_KLULA_KLLA0A09647g or MSM1_KLULA_KLLA0F14971g
   KEGG R03659

15. R03661 C3 (ATP+L-Proline+tRNA(Pro)=>AMP+Diphosphate+L-Prolyl-tRNA(Pro)+H+) (00695), EC 6.1.1.15
   C00002 ATP + C01649_tRNA(Pro) + C00148 L-Proline -> C00013 Diphosphate + C00020 AMP + C02702 L-Prolyl-tRNA(Pro) C15H24NO11PR2(C5H8O6PR)n + C00080 H+  (cytoplasmic)
   Genes: AIM10_KLULA_KLLA0E19801g or YHR020W_KLULA_KLLA0A08448g
   KEGG R03661

16. R03905 C3 (L-Glutamyl-tRNA(Gln)+L-Glutamine+ATP+H2O=>Glutaminyl-tRNA+L-Glutamate+Orthophosphate+ADP) (01186), EC 6.3.5.7
   C00001 H2O + C00064 L-Glutamine + C06112 L-Glutamyl-tRNA(Gln) C20H28N6O13PR(C5H8O6PR)n + C00002 ATP -> C00009 Orthophosphate + C02282 Glutaminyl-tRNA C20H29N7O12PR(C5H8O6PR)n + C00008 ADP + C00025 L-Glutamate  (cytoplasmic)
   Genes: HERP2_KLULA_KLLA0A09845g or PET112_KLULA_KLLA0E20659g
   KEGG R03905